Dexamethasone
Xenopus laevis, Comparative Toxicogenomics Database, MeSH D003907

Dexamethasone results in increased expression of mRNA:
- ARID3A.S, ATP1B2, ETHE1.L, HIGD1A.L, HIGD1A.S, PCK1.L (PMID 29628076)
- THRB (PMID 8674831)

Interactions in context:
- Dexamethasone promotes the reaction [Triiodothyronine results in decreased expression of RXRG mRNA] (PMID 8674831)
- Dexamethasone promotes the reaction [Triiodothyronine results in increased expression of THRB mRNA] (PMID 8674831)
